# rno-let-7a-5p

Organism: Rattus norvegicus
Source: miRTarBase
Content: experimentally tested microRNA to target interactions; genes are those of the organism named

Repressed targets with strong evidence (2):
- Calm1 (calmodulin 1): Luciferase reporter assay, qRT-PCR, Western blot; PMID 28123343
- Ngf (nerve growth factor): Luciferase reporter assay, Western blotting, qRT-PCR; PMID 32753848
